# ADGRB3
Organism: Homo sapiens
Protein name: Adhesion G protein-coupled receptor B3

Ligands in cell-cell communication lists:
C1QL1 (C1q-related factor): listed by CellChatDB v2, CellPhoneDB v5, ConnectomeDB2025, ICELLNET v2, OmniPath ligrecextra; ADGRB signalling; cell-cell contact; Signaling by Complement; ligand-receptor; Adhesion GPCR; inferred from the human pair; PMID 31462748, 21262840, 28968187
C1QL2 (Complement C1q-like protein 2): listed by CellChatDB v2, CellPhoneDB v5, ConnectomeDB2025, ICELLNET v2, OmniPath ligrecextra; ADGRB signalling; cell-cell contact; Signaling by Complement; ligand-receptor; Adhesion GPCR; inferred from the human pair; PMID 31462748, 21262840, 28968187
C1QL3 (Complement C1q-like protein 3): listed by CellChatDB v2, CellPhoneDB v5, ConnectomeDB2025, ICELLNET v2, OmniPath ligrecextra; ADGRB signalling; cell-cell contact; Signaling by Complement; ligand-receptor; Adhesion GPCR; inferred from the human pair; PMID 31462748, 21262840, 28968187, 33337553
C1QL4 (Complement C1q-like protein 4): listed by CellChatDB v2, CellPhoneDB v5, ConnectomeDB2025, ICELLNET v2, OmniPath ligrecextra; ADGRB signalling; cell-cell contact; Signaling by Complement; ligand-receptor; Adhesion GPCR; inferred from the human pair; PMID 31462748, 21262840, 28968187
Glycerol: listed by MetaLinksDB; metabolite binding; score 800
RTN4R (Reticulon-4 receptor): listed by ConnectomeDB2025; inferred from the human pair; PMID 34758294
RTN4RL1 (Reticulon-4 receptor-like 1): listed by ConnectomeDB2025; inferred from the human pair; PMID 34758294
RTN4RL2 (Reticulon-4 receptor-like 2): listed by ConnectomeDB2025; inferred from the human pair; PMID 34758294